The Putative Pore-forming Entericidin (ECN) Family (TC 9.B.13)
============================================================

Transporter Classification Database family. Class 9: Incompletely Characterized Transport Systems; subclass 9.B: Putative transport proteins.

&9;The ECN family includes two small lipoproteins, Entericidin B (a bacteriolytic toxin; 27 amino acyl residues) and Entericidin A (an anti-toxin antibiotic; 23 residues) in which the amino terminal cysteine is derivatized with an N-acyl-S-sn-1,2 diacyl glyceryl moiety. Both lipoproteins are predicted to adopt amphipathic α-helical structures in phospholipid bilayers and to thereby modulate membrane stability. These two small lipoproteins are tandemly encoded in the ecn locus of the E. coli chromosome; their syntheses are induced in stationary phase, and they mediate programmed cell death of a subpopulation of the bacteria. It is possible that Entericidin B exerts its toxic effect by forming transmembrane pores, but this possibility has not been established.